# CD83 antigen
KEGG ortholog K06510
Symbol: CD83

[Functional classification]
- KEGG Orthology (KO) > Brite Hierarchies > Protein families: signaling and cellular processes > CD molecules
- CD molecules > Proteins

[Genes in model organisms]
- Homo sapiens (human): CD83
- Mus musculus (house mouse): Cd83
- Rattus norvegicus (rat): Cd83
- Danio rerio (zebrafish): cd83

[References]
- Zhou LJ et al. A novel cell-surface molecule expressed by human interdigitating reticulum cells, Langerhans cells, and activated lymphocytes is a new member of the Ig superfamily. J Immunol 149:735-42 (1992) PMID:1378080
